# CCL16
Organism: Homo sapiens
Identifier: O15467
Protein name: C-C motif chemokine 16

Regulation collected from pathway and interaction resources:
1. Signalling regulators without a cited paper, each inhibits CCL16: PHGDH [Wang]
2. CTCF (Transcriptional repressor CTCF) induces transcription of CCL16 [DoRothEA-A, ORegAnno, PAZAR, DoRothEA confidence A; PMID 22951020]

Intercellular roles and location: extracellular, ligand, secreted